azamethiphos
organism not stated, Comparative Toxicogenomics Database, MeSH C072763

Azamethiphos affects the expression of:
- PLAUR, SERPINE1 (PMID 21788198)

Azamethiphos results in decreased activity of protein:
- ACHE (PMID 21251949)

Azamethiphos results in decreased expression of:
- CCL2 (PMID 21788198)
